microRNA: hsa-miR-618
Species: Homo sapiens
Database: DIANA-TarBase

Experimentally supported targets (39):
- BACH2 (BACH transcriptional regulator 2)
- CBX5 (chromobox 5)
- CCDC112 (coiled-coil domain containing 112)
- CCSER2 (coiled-coil serine rich protein 2)
- CMTM6 (CKLF like MARVEL transmembrane domain containing 6)
- COL5A1 (collagen type V alpha 1 chain)
- DHRS11 (dehydrogenase/reductase 11)
- DUSP2 (dual specificity phosphatase 2)
- EIF3J (eukaryotic translation initiation factor 3 subunit J)
- ETNK1 (ethanolamine kinase 1)
- FFAR4 (free fatty acid receptor 4)
- FKTN (fukutin)
- GFPT1 (glutamine--fructose-6-phosphate transaminase 1)
- GNA13 (G protein subunit alpha 13)
- H2AX (H2A.X variant histone)
- INPP5A (inositol polyphosphate-5-phosphatase A)
- KCTD12 (potassium channel tetramerization domain containing 12)
- MOGS (mannosyl-oligosaccharide glucosidase)
- NCOA3 (nuclear receptor coactivator 3)
- PANX1 (pannexin 1)
- PSMD12 (proteasome 26S subunit, non-ATPase 12)
- PSMF1 (proteasome inhibitor subunit 1)
- PTPRN2 (protein tyrosine phosphatase receptor type N2)
- RAP1GDS1 (Rap1 GTPase-GDP dissociation stimulator 1)
- RCOR3 (REST corepressor 3)
- RNF38 (ring finger protein 38)
- SDC1 (syndecan 1)
- SDC4 (syndecan 4)
- SEC31A (SEC31 homolog A, COPII component)
- SLC35B4 (solute carrier family 35 member B4)
- SLC37A1 (solute carrier family 37 member 1)
- SORL1 (sortilin related receptor 1)
- SOX4 (SRY-box transcription factor 4)
- STK4 (serine/threonine kinase 4)
- STXBP5L (syntaxin binding protein 5L)
- THOC7 (THO complex subunit 7)
- TPM1 (tropomyosin 1)
- TRDMT1 (tRNA aspartic acid methyltransferase 1)
- TSPYL4 (TSPY like 4)
